One subsystem of Thomas2014 - The effect of aspirin resistance on platelet metabolism (constraint-based modelling) (BioModels MODEL1401290000), a genome-scale metabolic model of an unnamed organism: 9 reactions and 14 genes.

reaction | equation | compartment | EC | gene rule | PMID
glutathione peroxidase (e) | Hydrogen peroxide extracellular + 2 Reduced glutathione extracellular <=> 2 H2O extracellular + Oxidized glutathione extracellular | extracellular space | 1.11.1.9 | 257202 or 2878 | -
glutathione peroxidase, mitochondria | Hydrogen peroxide mitochondria + 2 Reduced glutathione mitochondria <=> 2 H2O mitochondria + Oxidized glutathione mitochondria | mitochondrion | 1.11.1.9 | 2879 or 10935 | -
alanyl aminopeptidase (cys-gly) (e) | Cys-Gly extracellular + H2O extracellular => L-Cysteine extracellular + Glycine extracellular | extracellular space | 3.4.11.1, 3.4.11.2, 3.4.11.23 | 290 | -
gamma-glutamylcyclotransferase | 5-L-Glutamyl-L-alanine extracellular [extracellular space] => L-Alanine cytosol [cytosol] + 5-Oxoproline cytosol [cytosol] | several | - | 2655 | -
5-Oxoproline amidohydrolase (ATP-hydrolysing) (ir) | 5-Oxoproline cytosol + ATP cytosol + 2 H2O cytosol => ADP cytosol + Phosphate cytosol + H+ cytosol + L-Glutamate cytosol | cytosol | - | 26873 | -
gamma-glutamylcysteine synthetase | ATP cytosol + L-Cysteine cytosol + L-Glutamate cytosol => ADP cytosol + Phosphate cytosol + H+ cytosol + gamma-L-Glutamyl-L-cysteine cytosol | cytosol | 6.3.2.2 | 2729 and 2730 | -
glutathione synthetase | Glycine cytosol + ATP cytosol + gamma-L-Glutamyl-L-cysteine cytosol => Reduced glutathione cytosol + Phosphate cytosol + H+ cytosol + ADP cytosol | cytosol | 6.3.2.3 | 2937 | -
glutathione peroxidase | 2 Reduced glutathione cytosol + Hydrogen peroxide cytosol <=> Oxidized glutathione cytosol + 2 H2O cytosol | cytosol | - | 2876 or 5052 or 7001 or 2879 | -
g-glutamyltransferase (e) | L-Alanine cytosol [cytosol] + Reduced glutathione cytosol [cytosol] => 5-L-Glutamyl-L-alanine extracellular [extracellular space] + Cys-Gly extracellular [extracellular space] | several | - | 2678 | -

Subsystem: Glutathione Metabolism